A KEGG ortholog group

Functional classification
- KEGG Orthology (KO) > Brite Hierarchies > Protein families: genetic information processing > Chaperones and folding catalysts
- Chaperones and folding catalysts > Heat shock proteins > HSP40 / DNAJ

The ortholog described above: DnaJ homolog subfamily C member 18
KEGG ortholog K09538
Symbol: DNAJC18

Genes in model organisms
- Homo sapiens (human): DNAJC18
- Mus musculus (house mouse): Dnajc18
- Rattus norvegicus (rat): Dnajc18
- Danio rerio (zebrafish): dnajc18

References
- Qiu XB et al. The diversity of the DnaJ/Hsp40 family, the crucial partners for Hsp70 chaperones. Cell Mol Life Sci 63:2560-70 (2006) doi:10.1007/s00018-006-6192-6
